neurotensin
Type: peptide

Targets:
NTS1 receptor [NTSR1] (agonist, full agonist; pKi 8.3-9.7; human; PMID 11723247, 10930533)
NTS1 receptor [Ntsr1] (agonist, full agonist; pKi 8.2-10.0; rat; PMID 12869647, 10930533, 9632698)
NTS2 receptor [NTSR2] (agonist, full agonist; pKi 8.8; human; PMID 11723247)
NTS2 receptor [Ntsr2] (agonist, full agonist; pIC50 8.5-8.7; mouse; PMID 9480852)
NTS2 receptor [Ntsr2] (agonist, full agonist; pIC50 8.2; rat; PMID 10318778)